Temperature sensing and response in plants
Root Growth Adaptation to Climate Change in Crops. J. Calleja-Cabrera, et al. Front Plant Sci. 2020;11:544. PMC7227386, F1

Mechanisms of temperature sensing and response in plants. Plants sense variations in temperature that are translated into the activation of several physiological and signaling processes. Primary temperature-sensing events start with the alteration of membrane fluidity and composition that causes the activation of calcium (Ca2+) channels. A feedback mechanism between the calcium and lipid signaling through accumulation of PIP2 and IP3, enhances even further the Ca2+ entry in the cell. Several heat shock transcription factors (HSFs) and calcium-dependent protein kinases (CDPKs and MAPKs) are activated by Ca2+ and ROS/redox signaling network. At the same time, the accumulation of unfolded proteins in the endoplasmic reticulum (ER) that are potentially toxic activates the ER stress that sets off the unfolded protein response (UPR), a cytoprotective signaling pathway. Subsequent activation of bZIP transcription factors induces the expression of Heat Shock Proteins (HSPs). HSPs protect proteins from misfolding and subsequent loss of functionality and help the detoxification of ROS. ARP6, a subunit of SWR1 complex, mediates the insertion of the variant histone H2A.Z in the nucleosome. At warmer temperatures, the antagonistic roles of H2A.Z and HSF1 seem to be required to activate heat response (HR) gene transcription. Lastly, the alternative splicing machinery allows the rapid adjustment of the abundance and function of key stress-response components.

Candidate Homo sapiens genes, from OCR of the figure and alias matching: SRCAP, HSF1
